EC 2.6.1.63: kynurenine--glyoxylate transaminase

Other names: kynurenine--glyoxylate aminotransferase
Class: Transferases (EC 2.-.-.-) > Transferring nitrogenous groups (EC 2.6.-.-) > Transaminases (EC 2.6.1.-)
Reaction catalysed:
- L-kynurenine + glyoxylate = kynurenate + glycine + H2O
- 3-hydroxy-L-kynurenine + glyoxylate = xanthurenate + glycine + H2O
Rhea reactions: L-kynurenine + glyoxylate = kynurenate + glycine + H2O (RHEA:65896); 3-hydroxy-L-kynurenine + glyoxylate = xanthurenate + glycine + H2O (RHEA:65900)
Comments:
- This enzyme, characterized from animals, belongs to a family of aminotransferases some members of which can use other amino acceptors (cf. EC 2.6.1.7).
- The products, 4-(2-aminophenyl)-2,4-dioxobutanoate and 4-(2-amino-3-hydroxyphenyl)-2,4-dioxobutanoate, are converted to kynurenate and xanthurenate, respectively, by spontaneous reactions.
Cofactors recorded on its proteins: pyridoxal 5'-phosphate (12)
Pathways recorded on its proteins:
- Amino-acid degradation; L-kynurenine degradation; kynurenate from L-kynurenine (8)
- Amino-acid degradation; L-lysine degradation via saccharopine pathway; glutaryl-CoA from L-lysine (4)

Swiss-Prot proteins (12 in 7 organisms):
- Aedes aegypti (Yellowfever mosquito) (Culex aegypti): HKT (Q0IG34), KAT (Q17CS8)
- Anopheles gambiae (African malaria mosquito): HKT (Q7PRG3)
- Bos taurus (Bovine): AADAT (Q5E9N4), KYAT3 (Q0P5G4)
- Danio rerio (Zebrafish) (Brachydanio rerio): kyat3 (Q7T3E5)
- Homo sapiens (Human): AADAT (Q8N5Z0), KYAT3 (Q6YP21)
- Mus musculus (Mouse): Aadat (Q9WVM8), Kyat3 (Q71RI9)
- Rattus norvegicus (Rat): Aadat (Q64602), Kyat3 (Q58FK9)
